MNXR96361: Benzyl alcohol transport via diffusion (extraorganism to periplasm)

Reaction: benzyl alcohol (MNXM562) [side 1] = benzyl alcohol (MNXM562) [side 2]
Mass and charge balanced. Transport between compartments.
Compounds:
- benzyl alcohol (MNXM562; chebi:17987), C7H8O, charge 0, SMILES OCC1=CC=CC=C1

The same reaction in each source database:
- BiGG BZALCtex (Benzyl alcohol transport via diffusion (extraorganism to periplasm)): Benzyl alcohol [extracellular] = Benzyl alcohol [periplasm]
- BiGG EX_bzalc_e (Benzyl alcohol exchange): Benzyl alcohol [model boundary] = Benzyl alcohol [extracellular]
- ModelSEED rxn12384 (transport of benzyl alcohol [extraorganism-cytosol](passive); TRANS-RXN-BENZYL-ALCOHOL; transport of benzyl alcohol (passive)): Phenylcarbinol [outside] = Phenylcarbinol [inside]
